Soman
Cavia, Comparative Toxicogenomics Database, MeSH D012999

Soman results in decreased activity of protein:
- ACHE, BCHE (PMID 20206646)
